# AAE14, 2-succinylbenzoate--CoA ligase (Arabidopsis thaliana)

Lipid-related gene in the LIPID MAPS Proteome Database (LMP009680). Gene ID 839932. UniProt Q8VYJ1.

Synonyms: acyl-activating enzyme 14; F26G16.14; F26G16_14
Alternate names: 2-succinylbenzoate--CoA ligase
EC Number: 6.2.1.26
Summary: Encodes a chloroplast O-succinylbenzoyl-CoA ligase. Involved in phylloquinone biosynthesis. Knock mutant is seedling lethal.
Catalytic Activity: ATP + 2-succinylbenzoate + CoA = AMP + diphosphate + 2-succinylbenzoyl-CoA. {ECO:0000269 PubMed:18208520}.
Disruption Phenotype: Lack of phylloquinone and seedling lethal. {ECO:0000269 PubMed:18208520}.
Function: Involved in the biosynthesis of phylloquinone (vitamin K1). Converts 2-succinylbenzoate (OSB) to 2-succinylbenzoyl-CoA (OSB-CoA). {ECO:0000269 PubMed:18208520}.
Similarity: Belongs to the ATP-dependent AMP-binding enzyme family. MenE subfamily. {ECO:0000305}.
Subcellular Location: Plastid, chloroplast membrane; Multi-pass membrane protein. Peroxisome membrane; Multi-pass membrane protein. Note=Accumulates in discrete foci within the chloroplast.
Tissue Specificity: High expression in young leaves and flowers. Not expressed in roots. {ECO:0000269 PubMed:12805634, ECO:0000269 PubMed:18208520}.
KEGG pathways: Biosynthesis of secondary metabolites; Metabolic pathways; Ubiquinone and other terpenoid-quinone biosynthesis
GO function: ATP binding (IEA); o-succinylbenzoate-CoA ligase activity (IGI)
GO process: phylloquinone biosynthetic process (IMP)
GO component: chloroplast (IDA); integral component of membrane (IEA); peroxisome (IDA)
Domains: AMP-binding enzyme C-terminal domain; AMP-binding, conserved site; AMP-dependent synthetase/ligase